# yadMLKC

Organism: Escherichia coli K-12 MG1655
Source: RegulonDB 14.5
Location: 149715-152812, reverse strand
Promoter sequences: the transcription start is the capital letter

Genes in order:
1. yadM (b0138): putative fimbrial protein YadM
2. yadL (b0137): putative fimbrial protein YadL
3. yadK (b0136): putative fimbrial protein YadK
4. yadC (b0135): fimbrial tip-adhesin YadC

Transcription units:
- yadC, from promoter yadCp. Weak evidence.
- yadM, yadL, yadK, yadC. Weak evidence.
